Ortholog: protein SHORT-ROOT
KEGG ortholog K27743
Symbol: SHR

## Functional classification
* KEGG Orthology (KO) > Brite Hierarchies > Protein families: genetic information processing > Transcription factors
* Transcription factors > Eukaryotic type > Other transcription factors > GRAS

## Genes in model organisms
* Arabidopsis thaliana (thale cress): SHR
* Oryza sativa japonica (Japanese rice): OsGRAS-38, OsSHR2

## References
* Cui H et al. SCARECROW, SCR-LIKE 23 and SHORT-ROOT control bundle sheath cell fate and function in Arabidopsis thaliana. Plant J 78:319-27 (2014) PMID:24517883
* Cenci A and Rouard M. Evolutionary Analyses of GRAS Transcription Factors in Angiosperms. Front Plant Sci 8:273 (2017) PMID:28303145
